Curated chemical-gene interactions, Comparative Toxicogenomics Database
Organism: Cricetinae

The compound results in increased expression of mRNA:
- CYP11B2 (PMID 9888551)

Interactions in context:
- Nifedipine inhibits the reaction [the compound results in increased expression of CYP11B2 mRNA] (PMID 9888551)

Compound: Potassium (MeSH D011188)
